# Adenosine A3 receptor (gene ADORA3, UniProt Q0VC81, BMDBP02088)

Organism: Bos taurus
Type: enzyme
Specific function: Receptor for adenosine. The activity of this receptor is mediated by G proteins which inhibits adenylyl cyclase.

## Associated metabolites
Adenosine